dihydrosphingosine 1-phosphate
Homo sapiens, Comparative Toxicogenomics Database, MeSH C060504

Dihydrosphingosine 1-phosphate results in increased expression of mRNA:
- PTGS2 (PMID 18612546)

Dihydrosphingosine 1-phosphate results in increased expression of protein:
- PTGS2 (PMID 18612546)

Interactions in context:
- dihydrosphingosine 1-phosphate inhibits the reaction [dihydrosphingosine 1-phosphate results in increased expression of PTGS2 mRNA] (PMID 18612546)
- dihydrosphingosine 1-phosphate inhibits the reaction [dihydrosphingosine 1-phosphate results in increased expression of PTGS2 protein] (PMID 18612546)
- dihydrosphingosine 1-phosphate inhibits the reaction [sphingosine 1-phosphate results in increased expression of PTGS2 mRNA] (PMID 18612546)
- dihydrosphingosine 1-phosphate inhibits the reaction [sphingosine 1-phosphate results in increased expression of PTGS2 protein] (PMID 18612546)
- sphingosine 1-phosphate inhibits the reaction [dihydrosphingosine 1-phosphate results in increased expression of PTGS2 mRNA] (PMID 18612546)
- sphingosine 1-phosphate inhibits the reaction [dihydrosphingosine 1-phosphate results in increased expression of PTGS2 protein] (PMID 18612546)
- SPNS2 protein results in decreased abundance of dihydrosphingosine 1-phosphate (PMID 29772789)

Effects on cell and tissue processes:
- [3,3'-dichlorobiphenyl affects sphingosine biosynthetic process] which results in decreased abundance of dihydrosphingosine 1-phosphate, in Neurons, Cell Line, Tumor (PMID 34627992)
- [2,4,5,2',4',5'-hexachlorobiphenyl affects sphingosine metabolic process] which results in decreased abundance of dihydrosphingosine 1-phosphate, in Neurons, Cell Line, Tumor (PMID 34627992)
